Ligand: PTHrP-(1-21)/PTH-(22-34) (human)
Type: peptide

Targets:
1. PTH1 receptor [PTH1R] (agonist, full agonist; pIC50 7.7; human; PMID 8702701)
2. PTH2 receptor [Pth2r] (antagonist; pIC50 5.5; rat; PMID 11602681)
3. PTH2 receptor [PTH2R] (antagonist; pIC50 7.0-8.0; human; PMID 8702701, 11602681)